Grk4: innate immunity interactions
Curated in InnateDB. Organism: Mus musculus.

Stat4 interacts with Grk4 (transcriptional regulation; Grk4 dna). chromatin immunoprecipitation array, CD4-positive helper T cell, PMID 19710469